Glucose use in the brain
Dietary restriction in cerebral bioenergetics and redox state. Ignacio Amigo, et al. Redox Biol. 2014;2:296-304. PMC3926116, F2

Glucose use in the brain. Glucose is used for multiple functions in the brain. Glycolysis followed by oxidation of acetyl-CoA in the TCA cycle provides reduced equivalents that can be used by mitochondria to synthesize ATP. Alternatively, oxidation through the pentose phosphate pathway provides NADPH, required for the reduction of glutathione, a central anti-oxidant in the brain. Glucose is also required as a precursor to synthesize neurotransmitters, and can be stored to some extent in astrocytes in the form of glycogen. In the absence of glucose, ketone bodies produced in the liver can cross the blood–brain barrier and partially replace glucose as an energy source.
